Pathway: L-valine biosynthesis
Organism: Rhodobacter capsulatus (Rhodopseudomonas capsulata)

Class: Amino-acid biosynthesis

Sub-pathway: L-valine from pyruvate
Step 3 of 4: Dihydroxy-acid dehydratase, gene ilvD, UniProt P31874, EC 4.2.1.9
  (2R)-2,3-dihydroxy-3-methylbutanoate => 3-methyl-2-oxobutanoate + H2O [RHEA:24809]
  (2R,3R)-2,3-dihydroxy-3-methylpentanoate => (S)-3-methyl-2-oxopentanoate + H2O [RHEA:27694]
  Cofactors: [2Fe-2S] cluster, Mg(2+)
  Evidence for the pathway: by similarity
